EC 3.2.1.99: arabinan endo-1,5-alpha-L-arabinosidase

Reaction catalysed:
- Endohydrolysis of (1->5)-alpha-arabinofuranosidic linkages in (1->5)-arabinans
Other names: endo-1,5-alpha-L-arabinanase
Comments:
- Acts best on linear 1,5-alpha-L-arabinan.
- Also acts on branched arabinan, but more slowly.
Class: Hydrolases (EC 3.-.-.-) > Glycosylases (EC 3.2.-.-) > Glycosidases, i.e. enzymes hydrolyzing O- and S-glycosyl compounds (EC 3.2.1.-)
Cofactors recorded on its proteins: Ca(2+) (5)
Pathways recorded on its proteins:
- Glycan metabolism; L-arabinan degradation (33)

Swiss-Prot proteins (33 in 15 organisms):
- Aspergillus aculeatus: abnA (Q9HFS9)
- Aspergillus clavatus (strain ATCC 1007 / CBS 513.65 / DSM 816 / NCTC 3887 / NRRL 1 / QM 1276 / 107): abnA (A1CLG4), abnC (A1CN18)
- Aspergillus fischeri (strain ATCC 1020 / DSM 3700 / CBS 544.65 / FGSC A1164 / JCM 1740 / NRRL 181 / WB 181) (Neosartorya fischeri): abnA (A1D5W1), abnB (A1DHW8), abnC (A1DKY5)
- Aspergillus flavus (strain ATCC 200026 / FGSC A1120 / IAM 13836 / NRRL 3357 / JCM 12722 / SRRC 167): abnA (B8NDL1), abnB (B8N803), abnC (B8NMD3)
- Aspergillus fumigatus (strain ATCC MYA-4609 / CBS 101355 / FGSC A1100 / Af293) (Neosartorya fumigata): abnA (Q4WYX7), abnB (Q4X0A5), abnC (Q4W930)
- Aspergillus fumigatus (strain CBS 144.89 / FGSC A1163 / CEA10) (Neosartorya fumigata): abnA (B0XZW5), abnB (B0XTS5), abnC (B0YDT3)
- Aspergillus nidulans (strain FGSC A4 / ATCC 38163 / CBS 112.46 / NRRL 194 / M139) (Emericella nidulans): abnA (Q5BA96), abnB (Q5AZC8), abnC (Q5AUM3), abnD (Q5B8T6)
- Aspergillus niger: abnA (P42256)
- Aspergillus niger (strain ATCC MYA-4892 / CBS 513.88 / FGSC A1513): abnA (A2QT85), abnC (A5AAG2)
- Aspergillus oryzae (strain ATCC 42149 / RIB 40) (Yellow koji mold): abnA (Q2U8C6), abnB (Q2UI74), abnC (Q2U1X8)
- Aspergillus terreus (strain NIH 2624 / FGSC A1156): abnA (Q0CS14), abnB (Q0CY27), abnC (Q0CRJ6)
- Bacillus subtilis (strain 168): abnA (P94522), abn2 (P42293)
- Geobacillus stearothermophilus (Bacillus stearothermophilus): abnB (B3EYM8)
- Geobacillus thermodenitrificans: abn-ts (Q93HT9)
- Thermotoga petrophila (strain ATCC BAA-488 / DSM 13995 / JCM 10881 / RKU-1): Tpet_0637 (A5IKD4)
